MNXR196746: reaction in the MetaNetX namespace

Reaction: (Z)-2-aminobutenoic acid + H2O = L-homoserine
Mass and charge balanced.
Compounds:
- (Z)-2-aminobutenoic acid (MNXM1368149; chebi:18820), C4H7NO2, charge 0, SMILES C/C=C(\N)C(=O)O
- H2O (WATER; mnx:WATER), H2O, charge 0, SMILES [H]O[H]
- L-homoserine (MNXM353; chebi:57476), C4H9NO3, charge 0, SMILES [NH3+][C@@H](CCO)C(=O)[O-]

The same reaction in each source database:
- MetaCyc RXN-14049: L-homoserine => (Z)-2-aminobutenoate + H2O
- ModelSEED rxn41789: L-Homoserine = H2O + 2-Aminobut-2-enoate
